Vincristine (cpd04442) in ModelSEED biochemistry

formula C46H58N4O10, charge 2, mass 825.0; SMILES CC[C@]1(O)C[C@H]2C[NH+](CCc3c([nH]c4ccccc34)[C@@](C(=O)OC)(c3cc4c(cc3OC)N(C=O)[C@H]3[C@@](O)(C(=O)OC)[C@H](OC(C)=O)[C@]5(CC)C=CC[NH+]6CC[C@]43[C@@H]65)C2)C1; InChIKey OGWKCGZFUXNPDA-XQKSVPLYSA-P

Synonyms: 22-Oxovincaleukoblastine; leurocristine; oncovin (brand name)

KEGG C07204; MetaCyc CPD-19894; ChEBI 143658

Formed in:
- Vinblastine => Vincristine (rxn04091)
- O2 + Vinblastine => H2O + Vincristine (rxn43447)
- H2O [inside] + ATP [inside] + Vincristine [inside] => ADP [inside] + Phosphate [inside] + H+ [inside] + Vincristine [outside] (rxn54810)